Compound: N-Hydroxy-4-acetylaminobiphenyl
KEGG compound C04081

[Properties]
- Formula: C14H13NO2
- Exact mass: 227.0946
- Mol weight: 227.26

[Reactions]
- N-Hydroxy-4-acetylaminobiphenyl + N-Hydroxy-4-aminobiphenyl <=> N-Hydroxy-4-aminobiphenyl + N-Acetoxy-4-aminobiphenyl (R04271, EC 2.3.1.56)

[Cross-references]
- CAS: 4463-22-3
- PubChem: 6775
- ChEBI: 16434
- NIKKAJI: J2.214D
